Organism: Methylobacillus flagellatus (strain ATCC 51484 / DSM 6875 / VKM B-1610 / KT)

Member: Glycerol-3-phosphate dehydrogenase [NAD(P)+], gene gpsA (Mfla_2183), UniProt Q1GZ87, EC 1.1.1.94
  dihydroxyacetone phosphate + NADH + H(+) => sn-glycerol 3-phosphate + NAD(+) [RHEA:11092]
  dihydroxyacetone phosphate + NADPH + H(+) => sn-glycerol 3-phosphate + NADP(+) [RHEA:11096]
  Location: Cytoplasm
  Evidence for the pathway: by sequence model

Pathway: glycerophospholipid metabolism (membrane lipid metabolism) in Methylobacillus flagellatus (strain ATCC 51484 / DSM 6875 / VKM B-1610 / KT).
